Pathway figure: Cytokine regulation of immune response cell phases through gender specific pathways
Paper: The discovery of how gender influences age immunological mechanisms in health and disease, and the identification of ageing gender-specific biomarkers, could lead to specifically tailored treatment and ultimately improve therapeutic success rates. Anna Maria Berghella, et al. Immun Ageing. 2012;9:24-24. PMC3546894, F1
Candidate Homo sapiens genes, from OCR of the figure and alias matching: IFNG, IL6, IL10

Caption: Cytokine regulation of immune response cell phases through gender specific pathways. Antigen presenting cells (APCs) regulate Th cell differentiation and Th cell network homeostasis under resting and activated conditions of the immune system in both men and women, however this effect appears to be exerted through male and female gender-specific health pathways: IL6 pathways regulate the homeostasis of the Th cell network in women, whilst this homeostasis is regulated by IFNγ pathways in men. The study [] indicates that these regulatory differences do not usually have consequences until IFNγ and/or IL6 cytokine pathway alterations occur, ensuring the same result: a physiological homeostasis between Treg, Th17 and Th9 cells in the resting state, in the transition to the activation phase and in the return to the resting state.
